MUS81: pathway-derived functional interactions
Reactome functional interaction network. Organism: Homo sapiens.

- MUS81 acts on [catalysis] ATM, BARD1, BLM, BRCA1, BRCA2, BRIP1, DNA2, EXO1, KAT5, MRE11, NBN, PALB2, RAD50, RAD51, RAD51AP1, RAD51B, RAD51C, RAD51D, RBBP8, RMI1, RMI2, SEM1, TOP3A, WRN, XRCC2, XRCC3.
- MUS81 is acted on by [expression control] BCLAF1.
- MUS81 is functionally linked, without direction, to [same complex, shared input] CENPS, CENPX, DCLRE1A, EME1, ERCC1, ERCC4, FAAP100, FAAP20, FAAP24, FAN1, FANCA, FANCB, FANCC, FANCD2, FANCE, FANCF, FANCG, FANCI, FANCL, FANCM, RPS27A, SLX1A, SLX4, UBA52, UBB, UBC.
- MUS81 is functionally linked, without direction, to [same complex] EME2.
- MUS81 is inhibited by (-) [inhibition] USP1, WDR48.